MNXR202015: reaction in the MetaNetX namespace

Reaction: diphosphate + (-)-beta-barbatene = (2E,6E)-farnesyl diphosphate
Mass and charge balanced.
Compounds:
- diphosphate (MNXM11; chebi:33019), HO7P2, charge -3, SMILES [H]OP(=O)([O-])OP(=O)([O-])[O-]
- (-)-beta-barbatene (MNXM818551; chebi:193072), C15H24, charge 0, SMILES C=C1CC[C@@]2(C)C[C@@H]1[C@@]1(C)CCC[C@@]21C
- (2E,6E)-farnesyl diphosphate (MNXM1363833; chebi:175763), C15H25O7P2, charge -3, SMILES CC(C)=CCC/C(C)=C/CC/C(C)=C/COP(=O)([O-])OP(=O)([O-])[O-]

The same reaction in each source database:
- Rhea 73983: (2E,6E)-farnesyl diphosphate = (-)-beta-barbatene + diphosphate
